MNXR148265: flavonoid,[reduced NADPH---hemoprotein reductase]:oxygen oxidoreductase (3'-hydroxylating)

Reaction: flavonoid (MNXM11588) + [Reduced NADPH---hemoprotein reductase] (MNXM728239) + O2 (MNXM735438) = 3'-Hydroxyflavonoid (MNXM728442) + [Oxidized NADPH---hemoprotein reductase] (MNXM729103) + H2O (WATER)
Not balanced or not checked.
Compounds:
- flavonoid (MNXM11588; chebi:47916)
- [Reduced NADPH---hemoprotein reductase] (MNXM728239; keggC:C03024)
- O2 (MNXM735438; chebi:15379), O2, charge 0, SMILES O=O
- 3'-Hydroxyflavonoid (MNXM728442; keggC:C02790)
- [Oxidized NADPH---hemoprotein reductase] (MNXM729103; keggC:C03161)
- H2O (WATER; mnx:WATER), H2O, charge 0, SMILES [H]O[H]
EC numbers: 1.14.14.82 (flavonoid 3'-monooxygenase)

The same reaction in each source database:
- KEGG R03615 (flavonoid,[reduced NADPH---hemoprotein reductase]:oxygen oxidoreductase (3'-hydroxylating)): Flavonoid + [Reduced NADPH---hemoprotein reductase] + Oxygen <=> 3'-Hydroxyflavonoid + [Oxidized NADPH---hemoprotein reductase] + H2O
